per1a (ZFIN:ZDB-GENE-011220-1)
GO-CAM causal activity model. Organism: Danio rerio.

Annotated activities:
- per1a acts causally upstream of or within response to hydrogen peroxide [expression pattern: PMID 17898172]
- per1a acts causally upstream of or within photoperiodism [expression pattern: PMID 11517315]